A compound

Properties
Formula: C32H50N10O7S
Exact mass: 718.3585
Mol weight: 718.87

The compound described above: Met-Arg-Tyr-Leu-His
KEGG compound C23133
Also called: L-Methionyl-L-arginyl-L-tyrosyl-L-leucyl-L-histidine

Cross-references
PubChem: 522705649
